ubiquinone 9
Rattus norvegicus, Comparative Toxicogenomics Database, MeSH C030571

Effects on cell and tissue processes:
- coenzyme Q10 inhibits the reaction [[Oxygen results in increased ubiquinone metabolic process] which results in decreased abundance of ubiquinone 9], in Kidney (PMID 35212449)
- [coenzyme Q10 results in increased ubiquinone metabolic process] which results in increased abundance of ubiquinone 9, in Liver (PMID 35212449)
- [coenzyme Q10 results in increased ubiquinone metabolic process] which results in increased abundance of ubiquinone 9, in Brain (PMID 35212449)
- [coenzyme Q10 results in increased ubiquinone metabolic process] which results in increased abundance of ubiquinone 9, in Plasma (PMID 35212449)
- [daidzein affects ubiquinone metabolic process] which affects the abundance of ubiquinone 9, in Plasma (PMID 39954026)
- [Genistein affects ubiquinone metabolic process] which results in increased abundance of ubiquinone 9, in Plasma (PMID 39954026)
- [[Oxygen co-treated with coenzyme Q10] results in increased ubiquinone metabolic process] which results in decreased abundance of ubiquinone 9, in Heart (PMID 35212449)
- [[Oxygen co-treated with coenzyme Q10] results in increased ubiquinone metabolic process] which results in increased abundance of ubiquinone 9, in Liver (PMID 35212449)
- [[Oxygen co-treated with coenzyme Q10] results in increased ubiquinone metabolic process] which results in increased abundance of ubiquinone 9, in Brain (PMID 35212449)
- [[Oxygen co-treated with coenzyme Q10] results in increased ubiquinone metabolic process] which results in increased abundance of ubiquinone 9, in Lung (PMID 35212449)
- [Oxygen results in increased ubiquinone metabolic process] which results in decreased abundance of ubiquinone 9, in Kidney (PMID 35212449)
- [Oxygen results in increased ubiquinone metabolic process] which results in increased abundance of ubiquinone 9, in Brain (PMID 35212449)
- [Oxygen results in increased ubiquinone metabolic process] which results in increased abundance of ubiquinone 9, in Lung (PMID 35212449)
